Kinetic measurements of one enzymatic reaction
Rhodococcus sp.: amidase (EC 3.5.1.4). Source: Acyl transfer activity of an amidase from Rhodococcus sp. strain R312: formation of a wide range of hydroxamic acids (PMID 9687439).
  forward direction; rate law Ping Pong Bi Bi; recombinant; pH 7, 22 °C; concentration(Acetamide) 0.1 M, concentration(Hydroxylamine) 0.5 M, Km(Hydroxylamine) 0.02 M, concentration(unknown compound) 0.00165 mg/ml, kcat 79 s^-1, Km(Acetamide) 0.07 M

Reaction: Hydroxylamine + Acetamide <-> NH3 + Acetohydroxamic acid (SABIO-RK)